# hsa-let-7a-5p

Organism: Drosophila melanogaster
Source: miRTarBase
Content: experimentally tested microRNA to target interactions; genes are those of the organism named

Repressed targets with strong evidence (1):
- wech (wech): Luciferase reporter assay, Other (site AGUGCUACAACGAUUACCUCG, AGUGCUACAACGAUauggagG); PMID 17671087
